Reaction: H2O + Arg-Pro-Pro-Gly-Npa-Ser-Pro-Phe-Arg <-> Ser-Pro-Phe-Arg + Arg-Pro-Pro-Gly-Npa (SABIO-RK)
MetaNetX Reaction: MNXR172350

Mus musculus: meprin A (EC 3.4.24.18).
  Arg-Pro-Pro-Gly-Npa-Ser-Pro-Phe-Arg + H2O => Ser-Pro-Phe-Arg + Arg-Pro-Pro-Gly-Npa; rate law Michaelis-Menten; pH 8.7; Km(Arg-Pro-Pro-Gly-Npa-Ser-Pro-Phe-Arg) 0.00029 M, kcat 40.9 s^-1, concentration(unknown compound) 1.6e-08 M, kcat/Km(Arg-Pro-Pro-Gly-Npa-Ser-Pro-Phe-Arg) 1.41e+05 M^-1 s^-1
Also curated for: Mus musculus EC 3.4.24.18 meprin A (PMID 1883833).